One subsystem of Published model iCB925, a genome-scale metabolic model of an organism that the file does not name: 2 reactions and 3 genes.
The model file names no subsystems; reactions are grouped by the subsystem or pathway that their identifiers have in BiGG, VMH, KEGG or MetaCyc, so a group may be only a fragment of its pathway.

reaction | equation | compartment | EC | gene rule | PMID
Anthranilate synthase 2 | chor + nh4 => anth + h2o + h + pyr | cytoplasm | 4.1.3.27 | Cbei_1749 or Cbei_1750 | -
Phosphoribosylanthranilate isomerase | pran <=> 2cpr5p | cytoplasm | 5.3.1.24 | Cbei_1753 | -

Genes: Cbei_1749, Cbei_1750, Cbei_1753

Subsystem: Phenylalanine, tyrosine and tryptophan biosynthesis